HSPA1A (Homo sapiens): relations recorded in PhosphoSitePlus

HSPA1A has its phosphorylation controlled by AKT1 [PMID 16964243, 18691976, 19764811, 20068231, 20097925, 21406692 and 6 more]; CSNK1A1 [PMID 19764811, 20068231, 21659604, 22824801, 23911959, 24275569 and 4 more]; CSNK2A1 [PMID 19764811, 20068231, 21659604, 22824801, 23911959, 24275569 and 4 more]; GSK3B [PMID 19764811, 20068231, 21659604, 22824801, 23911959, 24275569 and 4 more]; NEK6 [PMID 21712546, 23911959, 25940345, 30108182]; PLK1 [PMID 16964243, 18691976, 19764811, 20068231, 20097925, 20363803 and 10 more]; PRKACA [PMID 23312004, 24275569, 25900241].